Insecticides
organism not stated, Comparative Toxicogenomics Database, MeSH D007306

Interactions in context:
- PON1 protein results in increased hydrolysis of Insecticides (PMID 16353344)
